Protein: Tcf7 (transcription factor 7, T cell specific)
Species: Mus musculus
Database: PhosphoSitePlus regulatory sites
Protein type: DNA-binding; Transcription factor
UniProt: Q00417

Modified sites with a known effect (1):
- K99 ubiquitylation: SQRLFPDkLPESLED | domain CTNNB1_binding | function: protein stabilization | process: cell growth, induced | PMID 31488580
